MNXR188573: Alcohol Acetyltransferase isoamyl alcohol

Reaction: acetyl-CoA + 3-methylbutanol = CoA + 3-methylbutyl acetate
Mass and charge balanced.
EC numbers: 2.3.1; 2.3.1.84 (alcohol O-acetyltransferase)

The same reaction in each source database:
- BiGG OHACT2 (Alcohol Acetyltransferase isoamyl alcohol): Coenzyme A + Isoamyl acetate C7H14O2 = Acetyl-CoA + Isoamyl alcohol C5H12O
- MetaCyc RXN-19384: acetyl-CoA + 3-methylbutanol => 3-methylbutyl acetate + coenzyme A
- Rhea 65236: 3-methylbutan-1-ol + acetyl-CoA = 3-methylbutyl acetate + CoA
- SABIO-RK 13429: Acetyl-CoA + 3-Methylbutanol = Coenzyme A + Isoamyl acetate
- ModelSEED rxn13368 (Alcohol Acetyltransferase (isoamyl alcohol); OHACT2): Acetyl-CoA + Isoamyl alcohol = CoA + Isoamyl acetate
